MNXR160471: Phytoene dehydrogenase

Reaction: all-trans-phytoene + NADP(+) = All-trans-Phytofluene + NADPH
Not balanced or not checked.

The same reaction in each source database:
- BiGG PDS1_1 (Phytoene dehydrogenase): H+ + Nicotinamide adenine dinucleotide phosphate - reduced + All-trans-Phytofluene = Nicotinamide adenine dinucleotide phosphate + All-trans-Phytoene
